Candidate Drosophila melanogaster genes, from OCR of the figure and alias matching: Clk, Mtk, Drs, Achl, AttA

Caption: CLK regulates immune homeostasis and oxidative stress resilience via the ACHL–Relish axis in Drosophila. Schematic representation of the proposed mechanism by which CLK modulates immune responses and survival upon PQ‐induced oxidative stress. In iso31 (top), CLK activates Achl transcription by binding to the E‐box elements in its promoter. ACHL, in turn, binds to Relish mRNA and promotes its degradation, thereby reducing Relish protein accumulation and suppressing downstream AMP gene expression. This pathway maintains immune quiescence and promotes organismal survival under oxidative stress. In clkout flies (bottom), loss of clk results in reduced Achl expression, increased Relish mRNA stability, and heightened AMP production. The resulting immune activation contributes to enhanced resistance to oxidative stress, albeit at the cost of circadian regulation. This model illustrates the role of the CLK–ACHL–Relish axis as a circadian checkpoint that fine‐tunes immune output and redox homeostasis in response to environmental stress
Paper: The Circadian Transcription Factor CLOCK Modulates Oxidative Stress Resistance via the ACHL–Relish Axis in Drosophila. Xu Liu, et al. Adv Sci (Weinh). 2026 Jan;13(4). PMC12822383, F5
Pathway figure: CLK regulates immune homeostasis and oxidative stress resilience via the ACHL–Relish axis in Drosophila
